triadimefon
Oncorhynchus mykiss, Comparative Toxicogenomics Database, MeSH C032910

Triadimefon results in decreased activity of protein:
- CYP19A1, CYP19A2 (PMID 17081805)

Interactions in context:
- triadimefon binds to and results in increased activity of ESR1 protein (PMID 9460653)
